The Cytoplasmic Membrane-Periplasmic Auxiliary-2 (MPA2) Family (TC 8.A.4)

Transporter Classification Database family. Class 8: Accessory Factors Involved in Transport; subclass 8.A: Auxiliary transport proteins.

Proteins of the MPA2 family function in conjunction with an ABC porter (TC #3.A.1) specific for capsular polysaccharides to allow transport across both membranes and the periplasm of the Gram-negative bacterial cell envelope in a single energy coupled step. The MPA2 proteins are not demonstrably homologous to the MPA1 proteins (TC #8.A.3), but they exhibit a similar topology with two transmembrane spanners and a large periplasmic loop. They lack the cytoplasmic 'C' domain that is associated with MPA1 proteins. The periplasmic loops of MPA2 proteins presumably interact with outer membrane auxiliary (OMA) proteins (TC #1.B.18) which provide oligomeric pores of β-structure in the outer membrane through which the polysaccharide can passively diffuse. It is also called the Polysaccharide co-polymerase (PCP) Family (Larue et al., 2011). One MPA2 family member, KpsE, has been studied topologically. Its C-terminus was shown to interact with the periplasmic face of the cytoplasmic membrane, possibly via an amphipathic α-helix. It is probably a dimer (Arrecubieta et al, 2001). It is thought that KpsE, together with KpsD, allows transport of capsular polysaccharide across the periplasm.